Organism: Homo sapiens
Source: DisGeNet, disease

Members (2):
DCHS1, FAT4

Category: Van Maldergem Wetzburger Verloes syndrome